# SAM-Chlorobi regulon

Organism: Chlorobium chlorochromatii CaD3
Source: RegPrecise 3
Regulator type: RNA regulatory element
Size: 2 genes in 1 operons
Method: comparative genomics reconstruction; positions are relative to the first gene's start codon

Regulated operons:
- metK-achY. Element: GGCATCCCCATTACC... at -197 (score 37.6). Genes: metK (Cag_1547): S-adenosylmethionine synthetase (EC 2.5.1.6); achY (Cag_1548): Adenosylhomocysteinase (EC 3.3.1.1).

Biological process: Methionine metabolism
Regulator family: RF01724
Regulog: SAM-Chlorobi - Chlorobiales
